Pathway figure: Emerging Roles of lncRNAs Regulating RNA-Mediated Type-I Interferon Signaling Pathway
Paper: Emerging Roles of lncRNAs Regulating RNA-Mediated Type-I Interferon Signaling Pathway. Xiaoxin Ji, et al. Front Immunol. 2022;13:811122. PMC8914027, F7
Text mining of the figure suggests these Homo sapiens genes: TLR8, TLR7, TLR3, MYD88, RHOXF1, MAVS, TRAF6, TRAF3, LNCATV, NEAT1, TRIM25, TBK1, TSPOAP1-AS1, TYK2, LUCAT1, PVT1, LINC00513, STAT2, STAT1, IRF9, IFNAR1, IFNAR2, JAK1, NRAV, NRIR
Text mining of the figure suggests these Mus musculus genes: Tlr8, Tlr7, Tlr3, Myd88, Mavs, Traf6, Traf3, Neat1, Trim25, Tbk1, Tyk2, Pvt1, Stat2, Stat1, Irf9, Ifnar1, Ifnar2, Jak1

Caption: A summary of lncRNAs discussed in this review. From IFN signaling activation to ISG transcription, discussed lncRNAs are positioned at sites of action. Five-sided star represents phosphorylation modification. LncRNA in blue represents negative regulators; lncRNA in red is positive regulators for IFN signaling.
